Organism: Saccharomyces cerevisiae S288C
EC: 1.14.13.9
Location: Mitochondrion
General function: Involved in monooxygenase activity
Specific function: Catalyzes the hydroxylation of L-kynurenine (L-Kyn) to form 3-hydroxy-L-kynurenine (L-3OHKyn). Required for synthesis of quinolinic acid

Reactions
hydron + NADPH + oxygen + L-Kynurenine => L-3-Hydroxykynurenine + NADP + water
L-Kynurenine + NADPH + hydron + oxygen => NADP + L-3-Hydroxykynurenine + water

Pathways
NAD metabolism (PW002421); Tryptophan metabolism (PW002442); Tryptophan metabolism (ec00380)

Metabolites
L-3-Hydroxykynurenine; NAD; L-Kynurenine; NADPH; NADP; hydron; water; oxygen

Gene Ontology
Function: oxidoreductase activity; monooxygenase activity; catalytic activity
Process: oxidation reduction; metabolic process

References
PMID 7502586, PMID 7813418, PMID 17322287, PMID 12062417, PMID 14576278, PMID 14562095, PMID 14562106, PMID 15665377, PMID 15806102

Protein: Kynurenine 3-monooxygenase (BNA4, YBL098W, UniProt P38169); also called Biosynthesis of nicotinic acid protein 4, Kynurenine 3-hydroxylase